MNXR186509: reaction in the MetaNetX namespace

Reaction: 3 S-adenosyl-L-homocysteine + 8 CO2 + an 8,10,16-trimethyl-3-oxooctadeca-4,8,12,14,16-pentaenoyl-[acp] + 9 NADP(+) + 9 CoA + 7 H2O = acetyl-CoA + 8 malonyl-CoA + 3 S-adenosyl-L-methionine + 9 NADPH + ACP
Not balanced or not checked.

The same reaction in each source database:
- ModelSEED rxn45795: 9 NADPH + 3 S-Adenosyl-L-methionine + Acetyl-CoA + 14 H+ + 8 Malonyl-CoA + ACP = 7 H2O + 9 NADP + 9 CoA + 8 CO2 + 3 S-Adenosyl-homocysteine + CPD-17434
